Diamines
Brugia malayi, Comparative Toxicogenomics Database, MeSH D003959

Diamines analog results in decreased activity of protein:
- GCLC, GSR (PMID 12659765)
